# REPS2
Organism: Homo sapiens
Identifier: Q8NFH8
Protein name: RalBP1-associated Eps domain-containing protein 2

Regulation collected from pathway and interaction resources:
- CDK1 (Cyclin-dependent kinase 1) inhibits REPS2 [PhosphoSite, SIGNOR, iPTMnet; PMID 10764745]
- AR (Androgen receptor) regulates transcription of REPS2 [HTRIdb; PMID 20610535]
- NFKB1 (Nuclear factor NF-kappa-B p105 subunit) represses transcription of REPS2 [TRRUST, DoRothEA confidence D; PMID 15184881]
- RELA (Transcription factor p65) represses transcription of REPS2 [TRRUST, DoRothEA confidence D; PMID 15184881]
- hsa-miR-675 targets the mRNA of REPS2 [miRTarBase; PMID 27120794]
- Phosphorylation at Ser463 by CDK1 [PhosphoSite, SIGNOR; PMID 10764745]
- Binding partners, no direction known: ASAP1 [Cui2007, HPRD, NetPath, Wang; PMID 12149250]; BIN1 [DOMINO, IntAct, Lit-BM-17; PMID 18647389]; EPN1 [DOMINO, HINT, HPRD, IntAct, LMPID, Lit-BM-17, SPIKE; PMID 10557078, 9422736, 15809337, 10764745]; EPS15 [Cui2007, HPRD, Lit-BM-17, Wang; PMID 10393179]; GRB2 [BioGRID, DOMINO, HINT, HPRD, IntAct, Lit-BM-17, NetPath; PMID 18647389, 9422736]; PIAS2 [Cui2007, Wang]; RELA [HPRD, LMPID; PMID 15184881]; SFN [DOMINO, Lit-BM-17; PMID 18647389]; UBE2D3 [Cui2007, Wang]

Intercellular roles and location: intracellular
NetPath pathways: Epidermal growth factor receptor (EGFR)